Increased, stimulation of brain serotonin 5-HT1a, 5-HT2c receptors leads to Inhibition, Feeding
Key event relationship 3476, AOP-Wiki
Upstream event: Increased, stimulation of brain serotonin 5-HT1a, 5-HT2c receptors
Downstream event: Inhibition, Feeding

Taxa (evidence): fish (high)
Life stages: All life stages (moderate)
Sex: Unspecific (high)

Part of:
- Inhibition, 5-hydroxytryptamine transporter (5-HTT; SERT) leads to Inhibition, Feeding (AOP 568)

Description:
Stimulation of brain serotonin 5-HT1a, 5-HT2c receptors leads to an anorexigenic response inhibiting feeding.

Evidence collection:
This Key Event Relationship was developed as part of an Environmental Protection Agency effort to represent putative AOPs from peer-reviewed literature which were heretofore unrepresented in the AOP-Wiki. McDonald (2017) focused on using an Adverse Outcome Pathway framework to examine inhibition of 5-hydroxytryptamine transporters in fish by selective serotonin reuptake inhibitor (SSRI) toxicants, to review known roles of serotonin receptors to explore mechanisms of action, and to determine toxicity endpoints. McDonald (2017) used the Read-Across Hypothesis, which postulates that pharmaceuticals will cause comparable effects in different taxa if the pathways and targets are evolutionarily and functionally conserved (Rand-Weaver et al. 2013), to link effects of serotonin pathways in fish and mammals.
Cited empirical studies are focused on increased stimulation of brain 5-HT1a, 5-HT2c receptors and resulting inhibition of feeding in fish, in support of development of AOP 568 for McDonald (2017) content.
Authors of KER 3476 did a further evaluation of published peer-reviewed literature to provide additional evidence in support of the key event relationship.

Biological plausibility:
Given the difficulty in measuring neurotransmitter activity in living organisms, and established activation of serotonin receptors by serotonin, often the relationship between increased levels of serotonin and increased simulation of serotonin receptors is assumed, and focus placed on downstream effects of activation of serotonin pathways and/or behavior effects, with more extensive study in laboratory mammals than fish (see Ramsteijn et al. 2020 for review of mammal studies). Empirical mammal studies show additional support for the mechanism of stimulation of brain 5-HT1a, 5-HT2c receptors leading to inhibition of feeding because of the evolutionarily and functionally conserved pathways modulated by the neurotransmitter serotonin. Use of antagonist compounds to block serotonin receptors (methysergide for 5-HT1/5-HT2 in Ortega et al. 2013, 8-OH-DPAT for 5-HT1a in Perez-Maceira et al. 2014 and Perez-Maceria 2016; MK212 for 5-HT2c in Perez-Maceira et al. 2014 and Perez-Maceria 2016; WAY 161503 for 5-HT2c in Perez-Maceria 2016) have been used to study behavioral effects on feeding.

Empirical evidence:
Species | Duration | Dose | Increased stimulation 5-HT1a, 5-HT2c? | Inhibition feeding? | Summary | Citation
Rainbow trout (Oncorhynchus mykiss) | 2 hours | 1,10, 100 ng/g body weight serotonin, 200 ng/g body weight methysergide by intracerebroventricular injection. | yes | yes | Immature male and female fish injected with serotonin had increased brain 5-HT1a and 5-HT2c stimulation leading to statistically significant decreased food intake by 10, 100 ng/g body weight serotonin; effect was blocked by injection of 5-HT1/5-HT2 receptor antagonist methysergide. | Ortega et al. (2013)
Rainbow trout (Oncorhynchus mykiss) | 24 hours | 30 ug/kg body weight 8-OH-DPAT, 60 ug/kg body weight MK212 by intracerebroventricular injection, 1 mg/kg body weight 8-OH-DPAT by intraperitoneal injection. | yes | yes | Immature fish injected with 5-HT1a receptor agonist 8-OH-DPAT had decreased brain 5-HT1a stimulation leading to statistically significant decreased food intake at 2 hours from 1 mg/kg body weight 8-OH-DPAT by intraperitoneal injection, and statistically significant decreased food intake at 4 hours from 30 ug/kg body weight 8-OH-DPAT by intracerebroventricular injection. Immature fish injected with 5-HT2c receptor agonist MK212 had decreased brain 5-HT2c stimulation leading to significant decreased food intake at 2 and 4 hours from 60 ug/kg body weight MK212 by intracerebroventricular injection. | Perez-Maceira et al. (2014)
Rainbow trout (Oncorhynchus mykiss) | 2 hours | 30 ug/kg body weight 8-OH-DPAT, 60 ug/kg body weight MK212 by intracerebroventricular injection, 1 mg/kg body weight 8-OH-DPAT, 1 mg/kg body weight WAY 161503 by intraperitoneal injection. | yes | yes | Immature fish injected with 5-HT1a receptor agonist 8-OH-DPAT had decreased brain 5-HT1a stimulation leading to statistically significant decreased food intake at 2 hours from 1 mg/kg body weight 8-OH-DPAT by intraperitoneal injection and from 30 ug/kg body weight 8-OH-DPAT by intracerebroventricular injection. Immature fish injected with 5-HT2c receptor agonists had decreased brain 5-HT2c stimulation leading to statistically significant decreased food intake at 2 hours from 60 ug/kg body weight MK212 by intracerebroventricular injection and from 1 mg/kg body weight WAY 161503 by intraperitoneal injection. | Perez-Maceira et al. (2016)

Taxonomic applicability:
Life Stage: Applies to all life stages with developed brain and central nervous systems.
Sex: Applies to both males and females.
Taxonomic: Studied in fish, with similarities expected in laboratory mammals and humans due to evolutionary and functional conservation of serotonin-induced pathways.

References:
McDonald, M.D. 2017. An AOP analysis of selective serotonin reuptake inhibitors (SSRIs) for fish. Comparative Biochemistry and Physiology, Part C-Toxicology and Pharmacology 197: 19–31.
Ortega, V.A., Lovejoy, D.A., and Bernier, N.J. 2013. Appetite-suppressing effects and interactions of centrally administered corticotropin-releasing factor, urotensin I and serotonin in rainbow trout (Oncorhynchus mykiss). Frontiers in Neuroscience 7: 196.
Perez-Maceira, J.J., Mancebo, M.J., and Aldegunde, M. 2014. The involvement of 5-HT-like receptors in the regulation of food intake in rainbow trout (Oncorhynchus mykiss). Comparative Biochemistry and Physiology, Part C-Toxicology and Pharmacology 161: 1–6.
Perez-Maceira, J.J., Otero-Rodino, C., Mancebo, M.J., Soengas, J.L., and Aldegunde, M. 2016. Food intake inhibition in rainbow trout induced by activation of serotonin 5‑HT2C receptors is associated with increases in POMC, CART and CRF mRNA abundance in hypothalamus. Comparative Biochemistry and Physiology, Part B-Biochemical Systems and Environmental Physiology 186(3): 313-321.
Ramsteijn A.S., Van de Wijer, L., Rando, J., van Luijk, J., Homberg, J.R., and Olivier, J.D.A. 2020. Perinatal selective serotonin reuptake inhibitor exposure and behavioral outcomes: A systematic review and meta-analyses of animal studies. Neuroscience and Biobehavior Reviews 114: 53–69.
NOTE: Italics indicate edits from John Frisch January 2025.